Organism: Homo sapiens
Source: CORUM
Cell line: COS-1 cells
Purification: gst pull down
Reference: PMID 11353774

Subunits (2):
- FOXO1 (forkhead box O1): Forkhead box protein O1
- THRB (thyroid hormone receptor beta): Thyroid hormone receptor beta

Complex: FOXO1-THRB complex
FOXO1 interacts with THRB in a ligand-dependent manner.
Synonyms: FKHR-THRB complex
Functions: nucleus; positive regulation of DNA-templated transcription; cellular response to thyroid hormone stimulus
Drugs: Using luciferase reporter gene experiments in COS-1 cells, it was shown that liothyronine (T3) increases the activity of the FOXO1-THRB complex (PMID: 11353774).
